Pathway: 1-deoxy-D-xylulose 5-phosphate biosynthesis
Organism: Mycobacterium bovis (strain BCG / Pasteur 1173P2)

Class: Metabolic intermediate biosynthesis

Sub-pathway: 1-deoxy-D-xylulose 5-phosphate from D-glyceraldehyde 3-phosphate and pyruvate
Step 1 of 1: 1-deoxy-D-xylulose-5-phosphate synthase, gene dxs (BCG_2695c), UniProt A1KM20, EC 2.2.1.7
  D-glyceraldehyde 3-phosphate + pyruvate + H(+) = 1-deoxy-D-xylulose 5-phosphate + CO2 [RHEA:12605]
  Cofactors: Mg(2+), thiamine diphosphate
  Evidence for the pathway: by sequence model
